Nevirapine
Homo sapiens, Comparative Toxicogenomics Database, MeSH D019829

Nevirapine results in increased expression of mRNA:
- BMP6, CXCL8, EREG, IL1B, IL24, MET, PID1, SLC7A11, TNFAIP6 (PMID 32816093)
- ADIPOQ, CEBPA, LEP, LPL, PPARG, SREBF1 (PMID 21619898)
- TG, TPO, TSHR (PMID 16030158)
- AR, KLK3 (PMID 19152342)

Nevirapine results in increased expression of protein:
- APOA1, CETP, LCAT (PMID 19667106)
- AR, KLK3, KRT18 (PMID 19152342)
- TG, TPO (PMID 16030158)
- IFNG (PMID 23947594)

Nevirapine results in increased expression of:
- CIITA, NLRC5, SCP2 (PMID 26626330)
- UCP1 (PMID 16038477)

Nevirapine results in decreased expression of mRNA:
- EGF, EGFR, VEGFA (PMID 19152342)

Nevirapine binds to protein:
- ALB (PMID 15814459)
- CYP3A4 (PMID 22793666)

Nevirapine results in decreased secretion of protein:
- HGF, IL6 (PMID 21619898)

Nevirapine results in increased secretion of protein:
- ADIPOQ (PMID 21619898)

Nevirapine results in decreased activity of protein:
- CYP3A4 (PMID 39023798)

Interactions in context:
- [Nevirapine results in increased activity of NR1I3 protein alternative form] which results in increased expression of CYP2B6 mRNA (PMID 17041008)
- [Nevirapine results in increased activity of NR1I3 protein] which results in increased expression of CYP2B6 mRNA (PMID 17041008)
- GSTA1 protein results in increased glutathionylation of Nevirapine metabolite (PMID 27989146)
- GSTA3 protein results in increased glutathionylation of Nevirapine metabolite (PMID 27989146)
- GSTM1 protein results in increased glutathionylation of Nevirapine metabolite (PMID 27989146)
- GSTP1 protein results in increased glutathionylation of Nevirapine metabolite (PMID 27989146)
- [Nevirapine co-treated with TSHB protein] results in increased expression of SLC5A5 mRNA (PMID 16030158)
- [Nevirapine co-treated with TSHB protein] results in increased expression of SLC5A5 protein (PMID 16030158)
- Nevirapine promotes the reaction [TSHB protein affects the abundance of Iodine] (PMID 16030158)
- sodium perchlorate inhibits the reaction [Nevirapine promotes the reaction [TSHB protein affects the abundance of Iodine]] (PMID 16030158)

Effects on cell and tissue processes:
- Nevirapine results in decreased cell cycle, in Thyroid Gland, Cell Line, Tumor (PMID 16030158)
- Nevirapine results in increased cell differentiation, in Thyroid Gland, Cell Line, Tumor (PMID 16030158)
- Nevirapine results in decreased cell population proliferation, in Thyroid Gland, Cell Line, Tumor (PMID 16030158)
